Lipopolysaccharide biosynthesis in Escherichia coli
Subsystem of Escherichia coli str. B substr. BL21(DE3) (BioModels MODEL2408040002), a genome-scale metabolic model of Escherichia coli. It holds 12 reactions and 12 genes.
The model assigns no subsystems; reactions are grouped by the KEGG pathway of their KEGG reaction, so a group may be only a fragment of its pathway.

- Sedoheptulose 7-phosphate => D-Glycero-D-manno-heptose 7-phosphate in the cytosol. Sedoheptulose 7-phosphate isomerase (EC 5.3.1.28), encoded by gmhA [ECD_00217].
- D-Arabinose 5-phosphate + H2O + Phosphoenolpyruvate => 3-Deoxy-D-manno-octulosonate 8-phosphate + Phosphate in the cytosol. 3-deoxy -D-manno-octulosonic -acid 8-phosphate synthase (EC 2.5.1.55), encoded by kdsA [ECD_01190].
- ATP + D-Glycero-D-manno-heptose 1-phosphate + H+ => ADP-D-glycero-D-manno-heptose + Diphosphate in the cytosol. D-glycero-D-manno-hepose 1-phosphate adenyltransferase (EC 2.7.7.70), encoded by hldE [ECD_02922].
- ADP-D-glycero-D-manno-heptose => ADP-L-glycero-D-manno-heptose in the cytosol. ADP-D-glycero-D-manno-heptose epimerase (EC 5.1.3.20), encoded by rfaD [ECD_03476].
- (R)-3-Hydroxytetradecanoyl-[acyl-carrier protein] + UDP-N-acetyl-D-glucosamine <=> Acyl carrier protein + UDP-3-O-(3-hydroxytetradecanoyl)-N-acetylglucosamine in the cytosol. UDP-N-acetylglucosamine acyltransferase (EC 2.3.1.129), encoded by acpP [ECD_01090] and lpxA [ECD_00179].
- H2O + UDP-3-O-(3-hydroxytetradecanoyl)-N-acetylglucosamine => Acetate + UDP-3-O-(3-hydroxytetradecanoyl)-D-glucosamine in the cytosol. UDP-3-O-acetylglucosamine deacetylase (EC 3.5.1.108), encoded by lpxC [ECD_00097].
- (R)-3-Hydroxytetradecanoyl-[acyl-carrier protein] + UDP-3-O-(3-hydroxytetradecanoyl)-D-glucosamine => Acyl carrier protein + H+ + UDP-2,3-bis(3-hydroxytetradecanoyl)glucosamine in the cytosol. UDP-3-O-(3-hydroxymyristoyl)glucosamine acyltransferase (EC 2.3.1.191), encoded by lpxD [ECD_00177].
- H2O + UDP-2,3-bis(3-hydroxytetradecanoyl)glucosamine => 2 H+ + 2,3-Bis(3-hydroxytetradecanoyl)-beta-D-glucosaminyl 1-phosphate + UMP in the cytosol. UDP-sugar hydrolase (EC 3.6.1.54), encoded by lpxH [ECD_00474].
- 2,3-Bis(3-hydroxytetradecanoyl)-beta-D-glucosaminyl 1-phosphate + UDP-2,3-bis(3-hydroxytetradecanoyl)glucosamine => H+ + Lipid A Disaccharide + UDP in the cytosol. Lipid A disaccaride synthase (EC 2.4.1.182), encoded by lpxB [ECD_00180].
- ATP + Lipid A Disaccharide => ADP + H+ + 2,3,2'3'-Tetrakis(beta-hydroxymyristoyl)-D-glucosaminyl-1,6-beta-D-glucosamine 1,4'-bisphosphate in the cytosol. Tetraacyldisaccharide 4'kinase (EC 2.7.1.130), encoded by lpxK [ECD_00919].
- CMP-3-deoxy-D-manno-octulosonate + 2,3,2'3'-Tetrakis(beta-hydroxymyristoyl)-D-glucosaminyl-1,6-beta-D-glucosamine 1,4'-bisphosphate => CMP + H+ + KDO-lipid IV(A) in the cytosol. 3-deoxy-D-manno-octulosonic acid transferase (EC 2.4.99.12), encoded by waaA [ECD_03490].
- CMP-3-deoxy-D-manno-octulosonate + KDO-lipid IV(A) => CMP + H+ + KDO(2)-lipid IV(A) in the cytosol. 3-deoxy-D-manno-octulosonic acid transferase (EC 2.4.99.13), encoded by waaA [ECD_03490].

Genes: waaA, lpxH, lpxB, lpxK, gmhA, kdsA, rfaD, hldE, lpxD, lpxC, acpP, lpxA